Organism: Homo sapiens

Ligands in cell-cell communication lists:
CYP19A1 (Aromatase): listed by OmniPath ligrecextra, Pavlicev 2017
Estradiol: listed by MEBOCOST, MetaLinksDB; metabolite receptor; metabolite activation; metabolite binding; score 996; metabolite inhibition
HSD17B1 (17-beta-hydroxysteroid dehydrogenase type 1): listed by OmniPath ligrecextra, Pavlicev 2017
AGT (Angiotensinogen): listed by NicheNet v1; predicted
APLN (Apelin): listed by NicheNet v1; predicted
Aldosterone: listed by MetaLinksDB; metabolite activation; score 997
C5 (Complement C5): listed by NicheNet v1; predicted
CCL18 (C-C motif chemokine 18): listed by ConnectomeDB2025; PMID 32487604
CCL19 (C-C motif chemokine 19): listed by NicheNet v1; predicted
CCL20 (C-C motif chemokine 20): listed by NicheNet v1; predicted
CCL21 (C-C motif chemokine 21): listed by NicheNet v1; predicted
CCL25 (C-C motif chemokine 25): listed by NicheNet v1; predicted
CCL27 (C-C motif chemokine 27): listed by NicheNet v1; predicted
CCL28 (C-C motif chemokine 28): listed by NicheNet v1; predicted
CCL5 (C-C motif chemokine 5): listed by NicheNet v1; predicted
CORT (Cortistatin): listed by NicheNet v1; predicted
CXCL10 (C-X-C motif chemokine 10): listed by NicheNet v1; predicted
CXCL11 (C-X-C motif chemokine 11): listed by NicheNet v1; predicted
CXCL12 (Stromal cell-derived factor 1): listed by NicheNet v1; predicted
CXCL13 (C-X-C motif chemokine 13): listed by NicheNet v1; predicted
CXCL16 (C-X-C motif chemokine 16): listed by NicheNet v1; predicted
CXCL2 (C-X-C motif chemokine 2): listed by NicheNet v1; predicted
CXCL3 (C-X-C motif chemokine 3): listed by NicheNet v1; predicted
CXCL5 (C-X-C motif chemokine 5): listed by NicheNet v1; predicted
CXCL6 (C-X-C motif chemokine 6): listed by NicheNet v1; predicted
CXCL9 (C-X-C motif chemokine 9): listed by NicheNet v1; predicted
Canrenone: listed by MetaLinksDB; metabolite binding; score 944
E2 (made or released through CYP19A1): listed by CellChatDB v2; Estradiol signalling; non-protein signaling
E2 (made or released through HSD17B1): listed by CellChatDB v2; Estradiol signalling; non-protein signaling
Estradiol (made or released through CYP19A1): listed by CellPhoneDB v5; Signaling by Steroids; ligand-receptor
Estradiol (made or released through HSD17B1): listed by CellPhoneDB v5; Signaling by Estradiol; ligand-receptor
Fludrocortisone: listed by MetaLinksDB; metabolite binding; score 975
GAL (Galanin peptides): listed by NicheNet v1; predicted
HSD17B2 (17-beta-hydroxysteroid dehydrogenase type 2): listed by Pavlicev 2017
INSL5 (Insulin-like peptide INSL5): listed by NicheNet v1; predicted
NPY (Pro-neuropeptide Y): listed by NicheNet v1; predicted
PDYN (Proenkephalin-B): listed by NicheNet v1; predicted
PENK (Proenkephalin-A): listed by NicheNet v1; predicted
PF4 (Platelet factor 4): listed by NicheNet v1; predicted
PMCH (Pro-MCH): listed by NicheNet v1; predicted
PNOC (Prepronociceptin): listed by NicheNet v1; predicted
POMC (Pro-opiomelanocortin): listed by NicheNet v1; predicted
PPBP (Platelet basic protein): listed by NicheNet v1; predicted
PPY (Pancreatic polypeptide prohormone): listed by NicheNet v1; predicted
PYY (Peptide YY): listed by NicheNet v1; predicted
RLN3 (Relaxin-3): listed by NicheNet v1; predicted
SAA1 (Serum amyloid A-1 protein): listed by NicheNet v1; predicted
SST (Somatostatin): listed by NicheNet v1; predicted
Spironolactone: listed by MetaLinksDB; metabolite inhibition; score 996

Receptor: GPER1
Protein name: G protein-coupled estrogen receptor 1